5-methyltetrahydrofolate
organism not stated, Comparative Toxicogenomics Database, MeSH C005984

Interactions in context:
- FTCD protein results in increased abundance of 5-methyltetrahydrofolate (PMID 1574172)
- [MTHFR protein results in increased metabolism of 5,10-methylenetetrahydrofolic acid] which results in increased abundance of 5-methyltetrahydrofolate (PMID 30726997)
